lactiflorin
Rattus norvegicus, Comparative Toxicogenomics Database, MeSH C494902

Interactions in context:
- lactiflorin promotes the reaction [ITGA6 protein results in increased expression of EDN1 protein] (PMID 36731809)
